protein S-nitrosylation and denitrosylation (MetaCyc pathway; reactions matched in BKMS-react)

1. [protein]-L-cysteine + nitric oxide + dioxygen = [protein] 3-nitrosothio-L-alanine + superoxide + H+
   enzyme: no enzyme assigned
   note: Research indicates that a principal target of cellular NO is the thiol group of Cys in peptides and proteins |CITS: [15688001]|. In general, cysteine thiols (Cys-SH) can undergo a range of nitric oxide (NO)-dependent electrophilic and oxidative modifications as well as NO-independent oxidation by reactive oxygen species (ROS). These modifications consist of a progression from S-nitrosylation to sulfenic acid (SOH)/disulfide (SS), to sulfinic acid (SO2-), and irreversibly to sulfonic acid (SO3-).  The exact mechanism of the reaction is not well known. It may proceed through the formation of a radical intermediate in the presence of an electron acceptor (for example, O2 reduced to superoxide, a nitrite radical reduced to nitrite, or NAD+ reduced to an NAD radical |CITS: [9006926]|. It has also been suggested that that cytochrome c is a mediator of S-nitrosation in biological systems |CITS: [19879353]|.; natural substrates, protein
   ids: MetaCyc RXN-17880
2. S-(hydroxysulfenamide)glutathione + NAD+ = S-nitrosoglutathione + NADH + H+
   enzyme: S-(hydroxymethyl)glutathione dehydrogenase (EC 1.1.1.284) [Homo sapiens ADH5; Mus musculus Adh5; Saccharomyces cerevisiae S288C SFA1; Escherichia coli K-12 frmA; Arabidopsis thaliana ADH2]
   note: natural substrates
   ids: MetaCyc RXN-17884
3. S-(hydroxysulfenamide)glutathione + glutathione = glutathione disulfide + hydroxylamine
   enzyme: no enzyme assigned
   note: natural substrates
   ids: MetaCyc RXN-17886
4. [protein] 3-nitrosothio-L-alanine + glutathione = [protein]-L-cysteine + S-nitrosoglutathione
   enzyme: no enzyme assigned
   note: natural substrates, protein
   ids: MetaCyc RXN-17887
5. NH3 + NAD+ + H2O = hydroxylamine + NADH + H+
   enzyme: hydroxylamine reductase (NADH) (EC 1.7.1.10); nitrite reductase [NAD(P)H] (EC 1.7.1.4) [Bacillus subtilis subsp. subtilis str. 168 nasD, nasE]; hydroxylamine reductase (EC 1.7.99.1) [Escherichia coli K-12 hcp]
   note: not using NADH directly, but electron-transferring (ec 1.7.99.1, see R00284); natural substrates
   ids: KEGG R00143; MetaCyc HYDROXYLAMINE-REDUCTASE-NADH-RXN; BRENDA BR36990
Gene names in square brackets are Swiss-Prot proteins with that EC number.